SETDB2 (Homo sapiens): relations recorded in Recon X
The pairs below are inferred automatically from reactions and complexes. Any citations are for those, not for the pair itself.

SETDB2 catalyses a step that follows the step catalysed by DOT1L [PMID 14765126]; EHMT1 [PMID 14765126]; EHMT2 [PMID 14765126]; KMT5A [PMID 14765126]; SETD7 [PMID 14765126]; SETDB1 [PMID 14765126]; SUV39H1 [PMID 14765126]; SUV39H2 [PMID 14765126].
SETDB2 catalyses a step that precedes the step catalysed by DOT1L [PMID 14765126]; EHMT1 [PMID 14765126]; EHMT2 [PMID 14765126]; KMT5A [PMID 14765126]; SETD7 [PMID 14765126]; SETDB1 [PMID 14765126]; SUV39H1 [PMID 14765126]; SUV39H2 [PMID 14765126].
SETDB2 controls consumption of Peptidyl-L-lysine [PMID 14765126]; Protein N6,N6-dimethyl-L-lysine [PMID 14765126]; S-adenosyl-L-methionine [PMID 14765126].
SETDB2 controls production of Protein N6,N6,N6-trimethyl-L-lysine [PMID 14765126]; Protein N6,N6-dimethyl-L-lysine [PMID 14765126]; S-adenosyl-L-homocysteine [PMID 14765126].